MNXR122371: RXN-8544.c

Reaction: diphosphate (MNXM11) + beta-himachalene (MNXM6188) = (2E,6E)-farnesyl diphosphate (MNXM1363833)
Mass and charge balanced.
Compounds:
- diphosphate (MNXM11; chebi:33019), HO7P2, charge -3, SMILES [H]OP(=O)([O-])OP(=O)([O-])[O-]
- beta-himachalene (MNXM6188; chebi:49210), C15H24, charge 0, SMILES CC1=CC2C(=C(C)CCCC2(C)C)CC1
- (2E,6E)-farnesyl diphosphate (MNXM1363833; chebi:175763), C15H25O7P2, charge -3, SMILES CC(C)=CCC/C(C)=C/CC/C(C)=C/COP(=O)([O-])OP(=O)([O-])[O-]
EC numbers: 4.2.3; 4.2.3.-; 4.2.3.56 (gamma-humulene synthase)

The same reaction in each source database:
- MetaCyc RXN-8544: (2E,6E)-farnesyl diphosphate => beta-himachalene + diphosphate
- Rhea 25468: (2E,6E)-farnesyl diphosphate = beta-himachalene + diphosphate
- ModelSEED rxn24997 (RXN-8544.c): Farnesyldiphosphate = PPi + H+ + beta-himachalene
